UDP-α-D-galacturonate biosynthesis II (from D-galacturonate)

Source: MetaCyc pathway diagram

Processes:
1. aldehydo-D-galacturonate => D-galactopyranuronate
2. D-galactopyranuronate + ATP => α-D-galacturonate 1-phosphate + H+ + ADP
   catalysed by: D-galacturonokinase
3. H+ + UTP + α-D-galacturonate 1-phosphate <=> diphosphate + UDP-α-D-galacturonate
   catalysed by: UDP-D-galacturonate pyrophosphorylase; UDP-sugar pyrophosphorylase

Identifier: PWY-4
